MNXR159865: Short O-antigen polysaccharide consisting of 15 repeat units group O:1 3 19 to lipopolysaccharide ligase

Reaction: Periplasmic lipopolysaccharide group O:1 3 19 with a short O antigen polysaccharide + undecaprenyl diphosphate = Periplasmic O antigen group O:1 3 19 polysaccharide with a short chain length (15 repeat units) + Core oligosaccharide lipid A
Not balanced or not checked.
Compounds:
- Periplasmic lipopolysaccharide group O:1 3 19 with a short O antigen polysaccharide (MNXM1092094; biggM:LPS1_3_19_ST)
- undecaprenyl diphosphate (MNXM1364680; chebi:53042), C55H92O7P2, charge 0, SMILES CC(C)=CCCC(C)=CCCC(C)=CCCC(C)=CCCC(C)=CCCC(C)=CCCC(C)=CCCC(C)=CCCC(C)=CCCC(C)=CCCC(C)=CCOP(=O)(O)OP(=O)(O)O
- Periplasmic O antigen group O:1 3 19 polysaccharide with a short chain length (15 repeat units) (MNXM1092302; biggM:OA1_3_19_ST)
- Core oligosaccharide lipid A (MNXM47647; biggM:colipa), C176H307N2O100P4, charge -7, SMILES CCCCCCCCCCCCCC(=O)OC(CCCCCCCCCCC)CC(=O)OC1C(NC(=O)CC(CCCCCCCCCCC)OC(=O)CCCCCCCCCCC)C(OCC2OC(OP(=O)([O-])O)C(NC(=O)CC(O)CCCCCCCCCCC)C(OC(=O)CC(O)CCCCCCCCCCC)C2O)OC(COC2(C(=O)[O-])CC(OC3(C(=O)[O-])CC(OC4(C(=O)[O-])CC(O)C(O)C(C(O)CO)O4)C(OC4OC(C)C(O)C(O)C4O)C(C(O)CO)O3)C(OC3OC(C(O)CO)C(OP(=O)([O-])O)C(OC4OC(C(O)COC5OC(C(O)CO)C(O)C(O)C5O)C(OP(=O)([O-])O)C(OC5OC(COC6OC(CO)C(O)C(O)C6O)C(O)C(OC6OC(CO)C(O)C(O)C6OC6OC(COC7OC(C(O)CO)C(O)C(O)C7O)C(O)C(O)C6O)C5O)C4O)C3O)C(C(O)CO)O2)C1OP(=O)([O-])O

The same reaction in each source database:
- BiGG OA1_3_19LST (Short O-antigen polysaccharide consisting of 15 repeat units group O:1 3 19 to lipopolysaccharide ligase): H+ + Undecaprenyl diphosphate + Periplasmic lipopolysaccharide group O:1 3 19 with a short O antigen polysaccharide = Core oligosaccharide lipid A + Periplasmic O antigen group O:1 3 19 polysaccharide with a short chain length (15 repeat units)
